Glycan: (Galf)1 (GlcNAc)2 (Man)8
KEGG glycan G04483

Properties:
Mass: 1883.7
Composition: (Galf)1 (GlcNAc)2 (Man)8

Cross-references:
CCSD
GlyTouCan: G27939KO
JCGGDB: JCGG-STR010984

References:
Takayanagi T et al. Novel structures of N-linked high-mannose type oligosaccharides containing alpha-D-galactofuranosyl linkages in Aspergillus niger alpha-D-glucosidase. Carbohydr Res 256:149-58 (1994) PMID:8194071
